# Flagellar Motor Switch Complex, CCW variant
Organism: Escherichia coli K-12
Complex Portal accession: CPX-1085

Plays a role in chemotaxis, the movement toward or away from chemicals. The flagellar motor of bacteria is a rotary device energized by the membrane ion gradient and the complex is required for the rotation and directional switching of the flagellum and also functions in flagellar assembly. Motor torque is produced at the top of the switch complex, where the fliG C-terminal domain bears several conserved charged residues that interact with charged groups of the stator protein motA (P09348). The conformation of this complex is such that the flagellum rotates in a counter-clockwise (CCW) direction.

Properties: Formed from about 26 copies of fliG, 34 copies of fliM, and more than 100 copies of fliN. The lower part of the switch complex is formed from fliN, organized in doughnut-shaped tetramers that alternate with the fliM C-terminal domains in an array at the membrane distal region of a large drum-shaped feature of approximately 40nM, at the bottom of the basal body - the C-ring. The thinner side-wall of the C-ring, above the fliN/fliM C-terminal array, is formed from the fliM middle domain. fliG is proximal to the membrane and its middle domain interacts with fliM

Gene Ontology: bacterial-type flagellum basal body, C ring (GO:0009433); chemotaxis (GO:0006935); bacterial-type flagellum-dependent swimming motility (GO:0071977); bacterial-type flagellum (GO:0009288); bacterial-type flagellum rotor complex (GO:0120107)

Components:
1. fliM (Flagellar motor switch protein FliM, UniProt P06974)
2. fliG (Flagellar motor switch protein FliG, UniProt P0ABZ1)
3. fliN (Flagellar motor switch protein FliN, UniProt P15070)

Evidence: biological system reconstruction evidence based on inference from background scientific knowledge used in manual assertion (ECO:0005547)
References: PMID 24697492, PMID 21673656, PMID 28259628